Candidate Homo sapiens genes, from OCR of the figure and alias matching: TRIM2, STAT3, BAD

Paper: PMC2844056
Pathway figure: Ingenuity pathway analysis of genes up regulated in ER+ cell in response to AA shows that the ERK/MEK pathway was significantly associated with ER+
